Reaction: S-adenosyl-L-homocysteine + ajmaline + H(+) = S-adenosyl-L-methionine + norajmaline
Mass and charge balanced.
Compounds:
- S-adenosyl-L-homocysteine (MNXM1102167; chebi:57856), C14H20N6O5S, charge 0, SMILES NC1=NC=NC2=C1N=CN2[C@@H]1O[C@H](CSCC[C@H]([NH3+])C(=O)[O-])[C@@H](O)[C@H]1O
- ajmaline (MNXM1105863; chebi:58567), C20H27N2O2, charge 1, SMILES CC[C@H]1[C@@H]2C[C@H]3[C@@H]4N(C)C5=C(C=CC=C5)[C@]45C[C@@H](C2[C@H]5O)[NH+]3[C@@H]1O
- H(+) (MNXM1; mnx:PROTON), H, charge 1, SMILES [H+]
- S-adenosyl-L-methionine (MNXM1363767; chebi:59789), C15H23N6O5S, charge 1, SMILES C[S+](CC[C@H]([NH3+])C(=O)[O-])C[C@H]1O[C@@H](N2C=NC3=C2N=CN=C3N)[C@H](O)[C@@H]1O
- norajmaline (MNXM733798; chebi:77618), C19H25N2O2, charge 1, SMILES CC[C@H]1[C@@H]2C[C@H]3[C@@H]4NC5=C(C=CC=C5)[C@]45CC([C@H]2[C@H]5O)[NH+]3[C@@H]1O

The same reaction in each source database:
- Rhea: norajmaline + S-adenosyl-L-methionine = ajmaline + S-adenosyl-L-homocysteine + H(+)

Names: norajmaline N-methyltransferase
EC numbers: 2.1.1.392 (norajmaline N-methyltransferase)
Source identifiers: Rhea 79599
MetaNetX MNXR203064
